EC 3.4.21.21: coagulation factor VIIa (BRENDA) (part 3 of 5)
Reaction: Selective cleavage of Arg-/-Ile bond in factor X to form factor Xa

Parlow, J.J.; Case, B.L.; Dice, T.A.; Fenton, R.L.; Hayes, M.J.; Jones, D.E.; Neumann, W.L.; Wood, R.S.; Lachance, R.M.; Girard, T.J.; Nicholson, N.S.; Clare, M.; Stegeman, R.A.; Stevens, A.M.; Stallings, W.C.; Kurumbail, R.G.; South, M.S. Design, parallel synthesis, and crystal structures of pyrazinone antithrombotics as selective inhibitors of the tissue factor VIIa complex (2003), J. Med. Chem., 46, 4050-4062.
Organisms: Homo sapiens
IC50: 0.0042 mM for 2-[6-(3-bromo-phenyl)-5-chloro-3-cyclobutylamino-2-oxo-2H-pyrazin-1-yl]-N-(4-carbamimidoyl-benzyl)-acetamide (pH 8.0, IC50: 0.0042 mM); 0.00428 mM for N-(4-carbamimidoyl-benzyl)-2-(5-chloro-6-methyl-2-oxo-3-phenethylamino-2H-pyrazin-1-yl)-acetamide (pH 8.0, IC50: 0.00428 mM); 0.0043 mM for N-(4-carbamimidoyl-benzyl)-2-[5-chloro-3-(4-chloro-benzylamino)-2-oxo-6-phenyl-2H-pyrazin-1-yl]-acetamide (pH 8.0, IC50: 0.0043 mM); 0.0052 mM for N-(4-carbamimidoyl-benzyl)-2-[5-chloro-6-(3-methoxy-phenyl)-2-oxo-3-phenethylamino-2H-pyrazin-1-yl]-acetamide (pH 8.0, IC50: 0.0052 mM); 0.006 mM for N-(4-carbamimidoyl-benzyl)-2-[5-chloro-3-(3,5-difluoro-benzylamino)-2-oxo-6-phenyl-2H-pyrazin-1-yl]-acetamide (pH 8.0, IC50: 0.006 mM); 0.0063 mM for N-(4-carbamimidoyl-benzyl)-2-[5-chloro-2-oxo-6-phenyl-3-(3-trifluoromethyl-benzylamino)-2H-pyrazin-1-yl]-acetamide (pH 8.0, IC50: 0.0063 mM); 0.0063 mM for N-(4-carbamimidoyl-benzyl)-2-(5-chloro-2-oxo-6-phenyl-3-pyrrolidin-1-yl-2H-pyrazin-1-yl)-acetamide (pH 8.0, IC50: 0.0063 mM); 0.0064 mM for 2-(3-benzylsulfanyl-5-chloro-2-oxo-6-phenyl-2H-pyrazin-1-yl)-N-(4-carbamimidoyl-benzyl)-acetamide (pH 8.0, IC50: 0.0064 mM); 0.008 mM for N-(4-carbamimidoyl-benzyl)-2-[5-chloro-3-(2-morpholin-4-yl-ethylamino)-2-oxo-6-phenyl-2H-pyrazin-1-yl]-acetamide (pH 8.0, IC50: 0.008 mM); 0.0081 mM for N-(4-carbamimidoyl-benzyl)-2-[5-chloro-6-(4-fluoro-phenyl)-2-oxo-3-phenethylamino-2H-pyrazin-1-yl]-acetamide (pH 8.0, IC50: 0.0081 mM); 0.00888 mM for N-(4-carbamimidoyl-benzyl)-2-[5-chloro-6-(4-chloro-phenyl)-2-oxo-3-phenethylamino-2H-pyrazin-1-yl]-acetamide (pH 8.0, IC50: 0.00888 mM); 0.0091 mM for N-(4-carbamimidoyl-benzyl)-2-[5-chloro-3-(isopropyl-methyl-amino)-2-oxo-6-phenyl-2H-pyrazin-1-yl]-acetamide (pH 8.0, IC50: 0.0091 mM); 0.0098 mM for N-(4-carbamimidoyl-benzyl)-2-[5-chloro-3-(1-ethyl-hexylamino)-2-oxo-6-phenyl-2H-pyrazin-1-yl]-acetamide (pH 8.0, IC50: 0.0098 mM); 0.0112 mM for N-(4-carbamimidoyl-benzyl)-2-(5-chloro-2-oxo-6-phenyl-3-phenylamino-2H-pyrazin-1-yl)-acetamide (pH 8.0, IC50: 0.0112 mM); 0.0126 mM for N-(4-carbamimidoyl-benzyl)-2-[5-chloro-2-oxo-6-phenyl-3-(3-phenyl-propylamino)-2H-pyrazin-1-yl]-acetamide (pH 8.0, IC50: 0.0126 mM); 0.013 mM for 2-[3-(adamantan-1-ylamino)-5-chloro-2-oxo-6-phenyl-2H-pyrazin-1-yl]-N-(4-carbamimidoyl-benzyl)-acetamide (pH 8.0, IC50: 0.013 mM); 0.0167 mM for N-(5-carbamimidoyl-pyridin-2-ylmethyl)-2-(2-oxo-3-phenethylamino-6-phenyl-2H-pyrazin-1-yl)-acetamide (pH 8.0, IC50: 0.0167 mM); 0.0176 mM for N-(4-carbamimidoyl-benzyl)-2-[5-chloro-3-(3-dimethylamino-propylamino)-2-oxo-6-phenyl-2H-pyrazin-1-yl]-acetamide (pH 8.0, IC50: 0.0176 mM); 0.0209 mM for N-(4-carbamimidoyl-benzyl)-2-[5-chloro-3-(2-dimethylamino-ethylamino)-2-oxo-6-phenyl-2H-pyrazin-1-yl]-acetamide (pH 8.0, IC50: 0.0209 mM); 0.02345 mM for N-(4-carbamimidoyl-benzyl)-2-[5-chloro-6-(4-methoxy-phenyl)-2-oxo-3-phenethylamino-2H-pyrazin-1-yl]-acetamide (pH 8.0, IC50: 0.02345 mM); 0.03 mM for N-(4-carbamimidoyl-benzyl)-2-{5-chloro-2-oxo-6-phenyl-3-[2-(3-trifluoromethyl-phenyl)-ethylamino]-2H-pyrazin-1-yl}-acetamide (pH 8.0, IC50: 0.03 mM); 500 mM for N-(4-carbamimidoyl-benzyl)-2-[5-chloro-3-(2-hydroxy-ethylamino)-2-oxo-6-phenyl-2H-pyrazin-1-yl]-acetamide (pH 8.0, IC50: 500 mM); 880 mM for N-(4-carbamimidoyl-benzyl)-2-[5-chloro-3-(2-methoxy-ethylamino)-2-oxo-6-phenyl-2H-pyrazin-1-yl]-acetamide (pH 8.0, IC50: 880 mM)

Parlow, J.J.; Stevens, A.M.; Stegeman, R.A.; Stallings, W.C.; Kurumbail, R.G.; South, M.S. Synthesis and crystal structures of substituted benzenes and benzoquinones as tissue factor VIIa inhibitors (2003), J. Med. Chem., 46, 4297-4312.
Organisms: Homo sapiens
Substrates and products: N-methylsulfonyl-D-Phe-Gly-Arg-p-nitroanilide + H2O -> N-methylsulfonyl-D-Phe-Gly-Arg + p-nitroaniline
Inhibitors (-): 2-(3'-amino-3-fluoro-4-(isopropylamino)-1,1'-biphenyl-2-yl)-N-(4-(amino(imino)methyl)benzyl)acetamide (IC50: 340 nM); 2-(3'-amino-4-(benzylamino)-3-fluoro-1,1'-biphenyl-2-yl)-N-(4-(amino(imino)methyl)benzyl)acetamide (IC50: 500 nM); N-(4-(amino(imino)methyl)benzyl)-2-(2,6-difluoro-3-((2-phenylethyl)amino)phenyl)acetamide (IC50: 0.0164 mM); N-(4-(amino(imino)methyl)benzyl)-2-(3-fluoro-4-((2-phenylethyl)amino)-1,1'-biphenyl-2-yl)acetamide (IC50: 0.00398 mM); N-(4-(amino(imino)methyl)benzyl)-2-(3-hydroxy-4-((2-phenylethyl)amino)-1,1'-biphenyl-2-yl)acetamide (IC50: 0.0027 mM); N-(4-(amino(imino)methyl)benzyl)-2-(3-hydroxy-4-(isopropylamino)-1,1'-biphenyl-2-yl)acetamide (IC50: 0.0025 mM); N-(4-(amino(imino)methyl)benzyl)-2-(3-methoxy-4-((2-phenylethyl)amino)-1,1'-biphenyl-2-yl)acetamide (IC50: 0.025 mM); N-(4-(amino(imino)methyl)benzyl)-2-(4-(isopropylamino)-3-methoxy-1,1'-biphenyl-2-yl)acetamide (IC50: 0.0147 mM); N-(4-(amino(imino)methyl)benzyl)-2-(5-(isopropylamino)-3,6-dioxo-2-phenylcyclohexa-1,4-dien-1-yl)acetamide (IC50: 0.0028 mM)
IC50: 0.00034 mM for 2-(3'-amino-3-fluoro-4-(isopropylamino)-1,1'-biphenyl-2-yl)-N-(4-(amino(imino)methyl)benzyl)acetamide (IC50: 340 nM); 0.0005 mM for 2-(3'-amino-4-(benzylamino)-3-fluoro-1,1'-biphenyl-2-yl)-N-(4-(amino(imino)methyl)benzyl)acetamide (IC50: 500 nM); 0.0025 mM for N-(4-(amino(imino)methyl)benzyl)-2-(3-hydroxy-4-(isopropylamino)-1,1'-biphenyl-2-yl)acetamide (IC50: 0.0025 mM); 0.0027 mM for N-(4-(amino(imino)methyl)benzyl)-2-(3-hydroxy-4-((2-phenylethyl)amino)-1,1'-biphenyl-2-yl)acetamide (IC50: 0.0027 mM); 0.0028 mM for N-(4-(amino(imino)methyl)benzyl)-2-(5-(isopropylamino)-3,6-dioxo-2-phenylcyclohexa-1,4-dien-1-yl)acetamide (IC50: 0.0028 mM); 0.00398 mM for N-(4-(amino(imino)methyl)benzyl)-2-(3-fluoro-4-((2-phenylethyl)amino)-1,1'-biphenyl-2-yl)acetamide (IC50: 0.00398 mM); 0.0147 mM for N-(4-(amino(imino)methyl)benzyl)-2-(4-(isopropylamino)-3-methoxy-1,1'-biphenyl-2-yl)acetamide (IC50: 0.0147 mM); 0.0164 mM for N-(4-(amino(imino)methyl)benzyl)-2-(2,6-difluoro-3-((2-phenylethyl)amino)phenyl)acetamide (IC50: 0.0164 mM); 0.025 mM for N-(4-(amino(imino)methyl)benzyl)-2-(3-methoxy-4-((2-phenylethyl)amino)-1,1'-biphenyl-2-yl)acetamide (IC50: 0.025 mM)
Crystal structure: sitting-drop vapour-diffusion method

Parlow, J.J.; Kurumbail, R.G.; Stegeman, R.A.; Stevens, A.M.; Stallings, W.C.; South, M.S. Design, Synthesis, and crystal structure of selective 2-pyridone tissue factor VIIa inhibitors (2003), J. Med. Chem., 46, 4696-4701.
Organisms: Homo sapiens
Substrates and products: N-methylsulfonyl-D-Phe-Gly-Arg-p-nitroanilide + H2O -> N-methylsulfonyl-D-Phe-Gly-Arg + p-nitroaniline
Inhibitors (-): 3-amino-5-(1-(1-((4-(amino(imino)methyl)benzyl)-amino)-2-oxoethyl)-5-(isopropylamino)-6-oxo-1,6-dihydropyridin-2-yl)benzoic acid (IC50: 118 nM); N-(4-(amino(imino)methyl)benzyl)-2-(6-(3,5-diaminophenyl)-3-(isopropylamino)-2-oxopyridin-1(2H)-yl)acetamide (IC50: 52 nM)
IC50: 0.000052 mM for N-(4-(amino(imino)methyl)benzyl)-2-(6-(3,5-diaminophenyl)-3-(isopropylamino)-2-oxopyridin-1(2H)-yl)acetamide (IC50: 52 nM); 0.000118 mM for 3-amino-5-(1-(1-((4-(amino(imino)methyl)benzyl)-amino)-2-oxoethyl)-5-(isopropylamino)-6-oxo-1,6-dihydropyridin-2-yl)benzoic acid (IC50: 118 nM)

Sichler, K.; Banner, D.W.; D'Arcy, A.; Hopfner, K.P.; Huber, R.; Bode, W.; Kresse, G.B.; Kopetzki, E.; Brandstetter, H. Crystal structures of uninhibited factor VIIa link its cofactor and substrate-assisted activation to specific interactions (2002), J. Mol. Biol., 322, 591-603.
Organisms: Homo sapiens
Protein: F7 (P08709)
Substrates and products: N-methylsulfonyl-D-Phe-Gly-Arg-4-nitroanilide + H2O -> N-methylsulfonyl-D-Phe-Gly-Arg + 4-nitroaniline
Metals and ions: Ca2+ (bound to the backbone-carbonyl groups of Asp72 and Glu75, and to the side-chain carboxylate groups of Glu70 and Glu80)
Inhibitors (-): benzamidine
Crystal structure: N-terminally truncated factor VII, activated recombinant factor VII is crystallized in the presence of the reversible S1-site inhibitor benzamidine
Cloning: expression of an N-terminally truncated factor VII in Escherichia coli
Purification: recombinant factor VII

Dennis, M.S.; Eigenbrot, C.; Skelton, N.J.; Ultsch, M.H.; Santell, L.; Dwyer, M.A.; O'Connell, M.P.; Lazarus, R.A. Peptide exosite inhibitors of factor VIIa as anticoagulants (2000), Nature, 404, 465-470.
Organisms: Homo sapiens
Protein: F7 (P08709)
Inhibitors (-): acetyl-ALCDDPRVDRWYCQFVEG-NH2 (i.e. E-76)
Crystal structure: enzyme complexed with acetyl-ALCDDPRVDRWYCQFVEG-NH2, hanging-drop method

Persson, E.; Kjalke, M.; Olsen, O.H. Rational design of coagulation factor VIIa variants with substantially increased intrinsic activity (2001), Proc. Natl. Acad. Sci. USA, 98, 13583-13588.
Organisms: Homo sapiens
Substrates and products: D-Ile-Pro-Arg-p-nitroanilide + H2O -> D-Ile-Pro-Arg + p-nitroaniline (i.e. S2288); factor X + H2O -> activated factor X + ?
Inhibitors (-): antithrombin (in presence of heparin, 20% loss of activity of wild-type enzyme after 15 min, 59% loss of activity of the K337A mutant enzyme after 15 min, 77% loss of activity of the L305V/K337A mutant enzyme after 15 min, 78% loss of activity of the V158D/D296V/M298Q mutant enzyme after 15 min, 87% loss of activity of the V158D/D296V/M298Q/K337A mutant enzyme after 15 min, 91% loss of activity of the V158D/D296V/M298Q/L305V/K337A mutant enzyme after 15 min, 53% loss of activity of the M298Q mutant enzyme after 15 min)
KM: 0.0019 mM for Factor X (pH 7.4, 37°C, mutant enzyme L305V/K337A); 0.002 mM for Factor X (pH 7.4, 37°C, mutant enzyme K337A); 0.0021 mM for Factor X (pH 7.4, 37°C, mutant enzyme V158D/D296V/M298Q/L305V/L337); 0.0023 mM for Factor X (pH 7.4, 37°C, mutant enzyme V158D/D296V/M298Q); 0.0024 mM for Factor X (pH 7.4, 37°C, mutant enzyme M298Q); 0.0024 mM for Factor X (pH 7.4, 37°C, mutant enzyme V158D/D296V/M298Q/K337A); 0.0027 mM for Factor X (pH 7.4, 37°C, mutant enzyme V158D/D296V/M298Q/L305V); 0.0029 mM for Factor X (pH 7.4, 37°C, wild-type enzyme); 0.0029 mM for Factor X (pH 7.4, 37°C, mutant enzyme K305V)
kcat: 94 s-1 for Factor X (pH 7.4, 37°C, wild-type enzyme); 280 s-1 for Factor X (pH 7.4, 37°C, mutant enzyme K337A); 370 s-1 for Factor X (pH 7.4, 37°C, mutant enzyme L305V/K337A); 480 s-1 for Factor X (pH 7.4, 37°C, mutant enzyme K305V); 520 s-1 for Factor X (pH 7.4, 37°C, mutant enzyme M298Q); 2600 s-1 for Factor X (pH 7.4, 37°C, mutant enzyme V158D/D296V/M298Q); 4200 s-1 for Factor X (pH 7.4, 37°C, mutant enzyme V158D/D296V/M298Q/L305V); 4400 s-1 for Factor X (pH 7.4, 37°C, mutant enzyme V158D/D296V/M298Q/K337A); 6800 s-1 for Factor X (pH 7.4, 37°C, mutant enzyme V158D/D296V/M298Q/L305V/L337)
Variants: K305V (the ratio of turnover number to Km-value is 5.3fold higher than that of the wild-type enzyme with factor X as substrate, increased inhibition rate compared to wild-type enzyme with antithrobin in presence of heparin); K337A (the ratio of turnover number to Km-value is 4.4fold higher than that of the wild-type enzyme with factor X as substrate, increased inhibition rate compared to wild-type enzyme with antithrobin in presence of heparin); L305V/K337A (the ratio of turnover number to Km-value is 6.3fold higher than that of the wild-type enzyme with factor X as substrate, increased inhibition rate compared to wild-type enzyme with antithrobin in presence of heparin); M298Q (the ratio of turnover number to Km-value is 6.9fold higher than that of the wild-type enzyme with factor X as substrate, increased inhibition rate compared to wild-type enzyme with antithrobin in presence of heparin); V158D/D296V/M298Q (the ratio of turnover number to Km-value is 37.5fold higher than that of the wild-type enzyme with factor X as substrate, increased inhibition rate compared to wild-type enzyme with antithrobin in presence of heparin); V158D/D296V/M298Q/K337A (the ratio of turnover number to Km-value is 56.3fold higher than that of the wild-type enzyme with factor X as substrate, increased inhibition rate compared to wild-type enzyme with antithrobin in presence of heparin); V158D/D296V/M298Q/L305V (the ratio of turnover number to Km-value is 50fold higher than that of the wild-type enzyme with factor X as substrate, increased inhibition rate compared to wild-type enzyme with antithrobin in presence of heparin); V158D/D296V/M298Q/L305V/L337 (the ratio of turnover number to Km-value is 100fold higher than that of the wild-type enzyme with factor X as substrate, increased inhibition rate compared to wild-type enzyme with antithrobin in presence of heparin)

Petersen, L.C.; Olsen, O.H.; Nielsen, L.S.; Freskgard, P.O.; Persson, E. Binding of Zn2+ to a Ca2+ loop allosterically attenuates the activity of factor VIIa and reduces its affinity for tissue factor (2000), Protein Sci., 9, 859-866.
Organisms: Homo sapiens
Substrates and products: D-Ile-Pro-Arg-p-nitroanilide + H2O -> D-Ile-Pro-Arg + p-nitroaniline (i.e. S2288)
Inhibitors (-): Zn2+ (two Zn2+ bind with high affinity to factor VIIa outside the N-terminal gamma-carboxyglutamic acid domain. Binding of Zn2+ is influenced by presence of Ca2+ and results in decreased amidolytic activity and slightly reduced affinity for tissue factor. After binding to tissue factor, factor VIIa is less susceptible to zinc inhibition)
Variants: H216A (mutant enzyme with decreased sensitivity to Zn2+ inhibition); H257A (mutant enzyme with decreased sensitivity to Zn2+ inhibition)

Eigenbrot, C.; Kirchhofer, D.; Dennis, M.S.; Santell, L.; Lazarus, R.A.; Stamos, J.; Ultsch, M.H. The factor VII zymogen structure reveals reregistration of beta strands during activation (2001), Structure, 9, 627-636.
Organisms: Homo sapiens
Inhibitors (-): EEWEVLCWTWETCER
Crystal structure: 2 A resolution crystal structure of a zymogen form of factor VII comprising the EGF2 and protease domains is revealed in a complex with the exosite binding inhibitory peptide A-183 and a vacant active site, hanging-drop method

Carr, M.E., Jr.; Martin, E.J.; Kuhn, J.G.; Seremetis, S.V. Effects of recombinant factor VIIa on platelet function and clot structure in blood with deficient prothrombin conversion (2003), Thromb. Haemost., 89, 803-811.
Organisms: Homo sapiens
Source tissue: blood plasma
Application: medicine (the recombinant activated factor VII corrects the deficient thrombin generation seen in factor VII and factor IX deficiency, and in blood containing factor VIII inhibitors. As s consequence, platelet function is improved and clot structure is enhanced)

Persson, E. Macromolecular substrate affinity for free factor VIIa is independent of a buried protease domain N-terminus (2006), Biochem. Biophys. Res. Commun., 341, 28-32.
Organisms: Homo sapiens
Substrates and products: factor X + H2O -> factor Xa
Inhibitors (-): FFR-FVIIa (derivate of FVIIa with a stably buried N-terminus representing the active conformation of FVIIa, IC50: 0.019 mM); V154G-FVIIa (derivate of FVIIa with a fully exposed N-terminus representing the zymogen-like conformation of FVIIa, IC50: 0.014 mM)
IC50: 0.014 mM for V154G-FVIIa (derivate of FVIIa with a fully exposed N-terminus representing the zymogen-like conformation of FVIIa, IC50: 0.014 mM); 0.019 mM for FFR-FVIIa (derivate of FVIIa with a stably buried N-terminus representing the active conformation of FVIIa, IC50: 0.019 mM)
KM: 0.023 mM for Factor X (100 nM FVIIa, incubation for 20 min at room temperature)
kcat: 0.00019 s-1 for Factor X
Names used: coagulation factor VII(a); free factor VIIa; FVIIa

Persson, E.; Bak, H.; Ostergaard, A.; Olsen, O.H. Augmented intrinsic activity of Factor VIIa by replacement of residues 305, 314, 337 and 374: evidence of two unique mutational mechanisms of activity enhancement (2004), Biochem. J., 379, 497-503.
Organisms: Homo sapiens
Substrates and products: benzyloxycarbonyl-D-arginyl-D-glycyl-D-arginine-p-nitroanilide + H2O -> p-nitroaniline + benzyloxycarbonyl-D-arginyl-D-glycyl-D-arginine; D-Ile-Pro-Arg-p-nitroanilide + H2O -> p-nitroaniline + D-Ile-Pro-Arg; D-Phe-pipecolyl-Arg-p-nitroanilide + H2O -> D-Phe-pipecolyl-Arg + p-nitroaniline; factor X + H2O -> factor Xa; pyroGlu-Pro-Arg-p-nitroanilide + H2O -> p-nitroaniline + pyroGlu-Pro-Arg
Inhibitors (-): antithrombin (0.1 mg/ml in the presence of 1 unit/ml heparin, less than 10% residual activity after 15min incubation with enzyme FVIIa-sTF); p-aminobenzamidine
Ki: because of competitive binding of p-aminobenzamidine and D-Ile-Pro-Arg-p-nitroanilide, the apparent Ki values were calculated from the p-aminobenzamidine IC50, taking into account the concentration of D-Ile-Pro-Arg-p-nitroanilide ([S]) and the Km for this substrate using Ki =IC50/(1 + [S]/Km); 0.038 mM for p-aminobenzamidine (mutant FVIIaVEAY-sTF, 210 nM); 0.05 mM for p-aminobenzamidine (mutant FVIIaIIa-sTF, 210 nM); 0.077 mM for p-aminobenzamidine (wild type FVIIa-sTF, 210 nM); 0.177 mM for p-aminobenzamidine (mutant FVIIaVEAY, 10 nM); 0.226 mM for p-aminobenzamidine (mutant FVIIaIIa, 25 nM); 1.41 mM for p-aminobenzamidine (wild type FVIIa, 100 nM)
KM: 0.0018 mM for Factor X (mutant FVIIaIIa); 0.0021 mM for Factor X (mutant FVIIaIIa-sTF); 0.0021 mM for Factor X (mutant FVIIaVEAY-sTF); 0.0027 mM for Factor X (mutant FVIIaVEAY); 0.003 mM for Factor X (wild type FVIIa-sTF); 0.0044 mM for Factor X (wild type FVIIa); 0.85 mM for D-Ile-Pro-Arg-p-nitroanilide (mutant FVIIaVEAY-sTF); 1.6 mM for D-Ile-Pro-Arg-p-nitroanilide (wild type FVIIa-sTF); 1.7 mM for D-Ile-Pro-Arg-p-nitroanilide (mutant FVIIaIIa-sTF); 1.9 mM for D-Ile-Pro-Arg-p-nitroanilide (mutant FVIIaVEAY); 6.7 mM for D-Ile-Pro-Arg-p-nitroanilide (mutant FVIIaIIa); 10.4 mM for D-Ile-Pro-Arg-p-nitroanilide (wild type FVIIa)
kcat: 0.00015 s-1 for Factor X (wild type FVIIa); 0.0012 s-1 for Factor X (mutant FVIIaVEAY); 0.0053 s-1 for Factor X (mutant FVIIaIIa); 0.007 s-1 for Factor X (mutant FVIIaVEAY-sTF); 0.0077 s-1 for Factor X (wild type FVIIa-sTF); 0.024 s-1 for Factor X (mutant FVIIaIIa-sTF)
Cloning: expressed in baby hamster kidney cells
Purification: method not mentioned
Names used: FVIIa; FVIIa-sTF (FVIIa in complex with soluble tissue factor)

Kelley, R.F.; Yang, J.; Eigenbrot, C.; Moran, P.; Peek, M.; Lipari, M.T.; Kirchhofer, D. Similar molecular interactions of factor VII and factor VIIa with the tissue factor region that allosterically regulates enzyme activity (2004), Biochemistry, 43, 1223-1229.
Organisms: Homo sapiens
Substrates and products: benzyloxycarbonyl-D-arginyl-glycyl-L-arginyl-p-nitroanilide + H2O -> benzyloxycarbonyl-D-arginyl-glycyl-L-arginine + p-nitroaniline; factor X + H2O -> factor Xa
Activators (+): tissue factor
Cloning: expressed in human 293 cells
Purification: dialysis
Names used: soluble tissue factor/factor VIIa complex; sTF/VIIa

Olsen, O.H.; Nielsen, P.F.; Persson, E. Prevention of beta strand movement into a zymogen-like position does not confer higher activity to coagulation factor VIIa (2004), Biochemistry, 43, 14096-14103.
Organisms: Homo sapiens
Substrates and products: factor X + H2O -> factor Xa; H-D-isoleucyl-L-prolyl-arginine-p-nitroanilide + H2O -> H-D-isoleucyl-L-prolyl-arginine + p-nitroaniline (i.e. S-2288)
KM: 1.5 mM for H-D-isoleucyl-L-prolyl-arginine-p-nitroanilide (wild type enzyme, in the presence of tissue factor, pH 7.4); 2 mM for H-D-isoleucyl-L-prolyl-arginine-p-nitroanilide (mutant enzyme L280I/V299M-FVIIa, in the presence of tissue factor, pH 7.4); 2.2 mM for H-D-isoleucyl-L-prolyl-arginine-p-nitroanilide (mutant enzyme C164V/V299C FVIIa, in the presence of tissue factor, pH 7.4); 2.3 mM for H-D-isoleucyl-L-prolyl-arginine-p-nitroanilide (mutant enzyme V299M-FVIIa, in the presence of tissue factor, pH 7.4); 6.6 mM for H-D-isoleucyl-L-prolyl-arginine-p-nitroanilide (mutant enzyme L280I/V299M-FVIIa, pH 7.4); 8 mM for H-D-isoleucyl-L-prolyl-arginine-p-nitroanilide (wild type enzyme, pH 7.4); 9.2 mM for H-D-isoleucyl-L-prolyl-arginine-p-nitroanilide (mutant enzyme C164V/V299C, pH 7.4); 9.8 mM for H-D-isoleucyl-L-prolyl-arginine-p-nitroanilide (mutant enzyme V299M-FVIIa, pH 7.4)
Variants: C164V/V299C-FVIIa (introduction of a new disulfide bridge between Cys-159 and an introduced Cys at position 299); L280I/V299M-FVIIa (without description); V299M-FVIIa (modification of the first Leu-X-Val motif by the introduction of Met in the third position)
Cloning: expressed in baby hamster kidney cells
Purification: method not mentioned
Names used: factor VIIa

Stone, M.D.; Harvey, S.B.; Martinez, M.B.; Bach, R.R.; Nelsestuen, G.L. Large enhancement of functional activity of active site-inhibited factor VIIa due to protein dimerization: insights into mechanism of assembly/disassembly from tissue factor (2005), Biochemistry, 44, 6321-6330.
Organisms: Homo sapiens
Substrates and products: D-isoleucyl-L-prolyl-L-arginine-p-nitroanilide + H2O -> D-isoleucyl-L-prolyl-L-arginine + p-nitroaniline; D-phenylalanyl-L-pipecolyl-L-arginine-p-nitroanilide + H2O -> D-phenylalanyl-L-pipecolyl-L-arginine + p-nitroaniline; factor X + H2O -> factor Xa; Z-D-arginyl-glycyl-arginine-p-nitroanilide + H2O -> Z-D-arginyl-glycyl-arginine + p-nitroaniline
Activators (+): tissue factor
Inhibitors (-): dimeric active site-inhibited blood clotting factor VIIa (dimeric fVIIai, 16000fold inhibitory effect)
Names used: factor VIIa; FVIIa

Hathcock, J.J.; Rusinova, E.; Gentry, R.D.; Andree, H.; Nemerson, Y. Phospholipid regulates the activation of factor X by tissue factor/factor VIIa (TF/VIIa) via substrate and product interactions (2005), Biochemistry, 44, 8187-8197.
Organisms: Homo sapiens
Substrates and products: factor X + H2O -> factor Xa
Activators (+): phospholipid vesicle (oleoyl-1,2-diacyl-sn-glycero-3-phosphocholine and dioleoyl-1,2-diacyl-sn-glycero-3-(phospho-L-serine)); tissue factor
Inhibitors (-): active-site-inhibited factor Xa (80 nM: 60% inhibition)
Names used: TF/VIIa; tissue factor/factor VIIa

Kolesnikov, A.; Rai, R.; Young, W.B.; Mordenti, J.; Liu, L.; Torkelson, S.; Shrader, W.D.; Leahy, E.M.; Hu, H.; Gjerstad, E.; Janc, J.; Katz, B.A.; Sprengeler, P.A. Factor VIIa inhibitors: improved pharmacokinetic parameters (2006), Bioorg. Med. Chem. Lett., 16, 2243-2246.
Organisms: Rattus norvegicus
Substrates and products: factor X + H2O -> factor Xa
Inhibitors (-): ([5-(5-carbamimidoyl-1H-benzimidazol-2-yl)-6-hydroxy-3'-nitrobiphenyl-3-yl]methyl)propanedioic acid; 2-([5-(5-carbamimidoyl-1H-benzimidazol-2-yl)-5'-fluoro-2',6-dihydroxybiphenyl-3-yl]methyl)butanedioic acid; 2-[5-(5-carbamimidoyl-1H-benzimidazol-2-yl)-5'-fluoro-2',6-dihydroxybiphenyl-3-yl]butanedioic acid; 2-[5-(5-carbamimidoyl-1H-benzimidazol-2-yl)-6-hydroxy-3'-nitrobiphenyl-3-yl]butanedioic acid; 2-[5-(5-carbamimidoyl-1H-benzimidazol-2-yl)-6-hydroxy-3'-nitrobiphenyl-3-yl]pentanedioic acid; 2-[5-(5-carbamimidoyl-1H-indol-2-yl)-6-hydroxy-3'-nitrobiphenyl-3-yl]butanedioic acid; 3-[5-(5-carbamimidoyl-1H-benzimidazol-2-yl)-6-hydroxy-3'-nitrobiphenyl-3-yl]pentanedioic acid; 3-[5-(5-carbamimidoyl-1H-indol-2-yl)-6-hydroxy-3'-nitrobiphenyl-3-yl]pentanedioic acid; dimethyl (4-hydroxybenzyl)propanedioate; dimethyl 2-(4-hydroxybenzyl)butanedioate; dimethyl 2-(4-hydroxyphenyl)butanedioate; dimethyl 2-(4-hydroxyphenyl)pentanedioate; dimethyl 3-(4-hydroxyphenyl)pentanedioate; [5-(5-carbamimidoyl-1H-benzimidazol-2-yl)-5'-fluoro-2',6-dihydroxybiphenyl-3-yl]acetic acid; [5-(5-carbamimidoyl-1H-benzimidazol-2-yl)-6-hydroxy-3'-nitrobiphenyl-3-yl]acetic acid; [5-(5-carbamimidoyl-1H-indol-2-yl)-6-hydroxy-3'-nitrobiphenyl-3-yl]acetic acid
Ki: 0.000001 mM for 2-[5-(5-carbamimidoyl-1H-indol-2-yl)-6-hydroxy-3'-nitrobiphenyl-3-yl]butanedioic acid; 0.000002 mM for [5-(5-carbamimidoyl-1H-benzimidazol-2-yl)-5'-fluoro-2',6-dihydroxybiphenyl-3-yl]acetic acid; 0.000003 mM for [5-(5-carbamimidoyl-1H-indol-2-yl)-6-hydroxy-3'-nitrobiphenyl-3-yl]acetic acid; 0.000004 mM for 2-[5-(5-carbamimidoyl-1H-benzimidazol-2-yl)-5'-fluoro-2',6-dihydroxybiphenyl-3-yl]butanedioic acid; 0.000004 mM for 2-([5-(5-carbamimidoyl-1H-benzimidazol-2-yl)-5'-fluoro-2',6-dihydroxybiphenyl-3-yl]methyl)butanedioic acid; 0.000013 mM for 3-[5-(5-carbamimidoyl-1H-indol-2-yl)-6-hydroxy-3'-nitrobiphenyl-3-yl]pentanedioic acid; 0.000015 mM for [5-(5-carbamimidoyl-1H-benzimidazol-2-yl)-6-hydroxy-3'-nitrobiphenyl-3-yl]acetic acid; 0.000017 mM for 2-[5-(5-carbamimidoyl-1H-benzimidazol-2-yl)-6-hydroxy-3'-nitrobiphenyl-3-yl]pentanedioic acid; 0.000021 mM for ([5-(5-carbamimidoyl-1H-benzimidazol-2-yl)-6-hydroxy-3'-nitrobiphenyl-3-yl]methyl)propanedioic acid; 0.000022 mM for 2-[5-(5-carbamimidoyl-1H-benzimidazol-2-yl)-6-hydroxy-3'-nitrobiphenyl-3-yl]butanedioic acid; 0.000036 mM for 3-[5-(5-carbamimidoyl-1H-benzimidazol-2-yl)-6-hydroxy-3'-nitrobiphenyl-3-yl]pentanedioic acid
Application: drug development (treatment of thromboembolic disease)
Names used: factor VIIa/tissue factor complex; fVIIa/TF

Morris, D.R.; Ding, Y.; Ricks, T.K.; Gullapalli, A.; Wolfe, B.L.; Trejo, J. Protease-activated receptor-2 is essential for factor VIIa and Xa-induced signaling, migration, and invasion of breast cancer cells (2006), Cancer Res., 66, 307-314.
Organisms: Homo sapiens
Natural substrates and products: factor X + H2O -> factor Xa
Substrates and products: phosphoinositide + H2O -> inositol phosphate + diacylglycerol
Activators (+): protease-activated receptor-2 (1.5fold activity enhancement)
Source tissue: blood plasma
Names used: factor VIIa

Versteeg, H.H.; Spek, C.A.; Slofstra, S.H.; Diks, S.H.; Richel, D.J.; Peppelenbosch, M.P. FVIIa:TF induces cell survival via G12/G13-dependent Jak/STAT activation and BclXL production (2004), Circ. Res., 94, 1032-1040.
Organisms: Homo sapiens
Substrates and products: signal transducer and activator of transcription 5 + ? -> activated signal transducer and activator of transcription 5 + ? (STAT5)
Activators (+): Janus kinase 2
Names used: factor VIIa

Sethi, A.S.; Lees, D.M.; Douthwaite, J.A.; Corder, R. Factor VIIa stimulates endothelin-1 synthesis in TNF-primed endothelial cells by activation of protease-activated receptor 2 (2005), Clin. Sci., 108, 255-263.
Organisms: Homo sapiens
Substrates and products: factor X + H2O -> factor Xa
Activators (+): tissue factor
Inhibitors (-): 4-[5-(4-fluorophenyl)-2-[4-(methylsulfonyl)phenyl]-1H-imidazol-4-yl]pyridine
Names used: factor VIIa; FVIIa

Banerjee, Y.; Mizuguchi, J.; Iwanaga, S.; Kini, R.M. Hemextin AB complex, a unique anticoagulant protein complex from Hemachatus haemachatus (African Ringhals cobra) venom that inhibits clot initiation and factor VIIa activity (2005), J. Biol. Chem., 280, 42601-42611.
Organisms: Homo sapiens
Substrates and products: benzyloxycarbonyl-D-arginyl-glycyl-L-arginyl-p-nitroanilide + H2O -> benzyloxycarbonyl-D-arginyl-glycyl-L-arginine + p-nitroaniline; factor X + H2O -> factor Xa
Inhibitors (-): hemextin A (0.05 mM, 70% inhibition); hemextin AB complex (IC50: 100 nM)
IC50: 0.0001 mM for hemextin AB complex (IC50: 100 nM)
Source tissue: blood plasma
Names used: factor VIIa-sTF; factor VIIa-TF

Olivero, A.G.; Eigenbrot, C.; Goldsmith, R.; Robarge, K.; Artis, D.R.; Flygare, J.; Rawson, T.; Sutherlin, D.P.; Kadkhodayan, S.; Beresini, M.; Elliott, L.O.; DeGuzman, G.G.; Banner, D.W.; Ultsch, M.; Marzec, U.; Hanson, S.R.; Refino, C.; Bunting, S.; Kirchhofer, D. A selective, slow binding inhibitor of factor VIIa binds to a nonstandard active site conformation and attenuates thrombus formation in vivo (2005), J. Biol. Chem., 280, 9160-9169.
Organisms: Homo sapiens
Protein: F7 (P08709)
Substrates and products: factor X + H2O -> factor Xa; N-methylsulfonyl-D-phenyl-D-glycyl-D-arginyl-4-nitroanilide + H2O -> N-methylsulfonyl-D-phenyl-D-glycyl-D-arginine + 4-nitroaniline
Inhibitors (-): R-4-[2-(3-aminobenzenesulfonylamino)-1-(3,5-diethoxy-2-fluorophenyl)-2-oxoethylamino]-2-hydroxy-benzamidine (incubation with enzyme in 100 mM Hepes, pH 7.8, 140 mM NaCl, 0.1% (v/v) polyethylene glycol 8000, 0.02% (v/v) Tween 80, 5 mM CaCl2 for 40 min at room temperature)
Ki: 0.00000035 mM for R-4-[2-(3-aminobenzenesulfonylamino)-1-(3,5-diethoxy-2-fluorophenyl)-2-oxoethylamino]-2-hydroxy-benzamidine
Crystal structure: hanging drop vapour diffusion method
Names used: FVIIa; serine protease factor VIIa; TF-FVIIa (factor VIIa in complex with tissue factor)

Rand, K.D.; Jorgensen, T.J.; Olsen, O.H.; Persson, E.; Jensen, O.N.; Stennicke, H.R.; Andersen, M.D. The allosteric activation of coagulation factor VIIa visualized by hydrogen exchange (2006), J. Biol. Chem., 281, 23018-23024.
Organisms: Homo sapiens
Substrates and products: factor X + H2O -> factor Xa
Metals and ions: Ca2+
Activators (+): tissue factor
Purification: anion exchange chromatography
Names used: factor VIIa

Chi, L.; Gibson, G.; Peng, Y.W.; Bousley, R.; Brammer, D.; Rekhter, M.; Chen, J.; Leadley, R. Characterization of a tissue factor/factor VIIa-dependent model of thrombosis in hypercholesterolemic rabbits (2004), J. Thromb. Haemost., 2, 85-92.
Organisms: Oryctolagus cuniculus
Protein: rabbit
Substrates and products: factor X + H2O -> factor Xa
Activators (+): tissue factor
Inhibitors (-): FVIIai
Application: drug development (anti-thrombosis therapy)
Names used: tissue factor/factor VIIa

Gosalia, D.N.; Salisbury, C.M.; Ellman, J.A.; Diamond, S.L. High throughput substrate specificity profiling of serine and cysteine proteases using solution-phase fluorogenic peptide microarrays (2005), Mol. Cell. Proteomics, 4, 626-636.
Organisms: Homo sapiens
Natural substrates and products: factor IX + H2O -> ?; factor X + H2O -> factor Xa
Substrates and products: N-acetyl-Ala-P3-P2-Lys-7-amido-4-carbamoylmethylcoumarin + H2O -> ? (P2: Val or Thr, P3: Gln, Arg, Asn or Pro)
Metals and ions: Ca2+
Activators (+): tissue factor (60fold to 100fold enhancement of amidolytic efficiency)
Names used: human factor VIIa + TF; tissue factor/factor VIIa complex

Sutherland, M.R.; Friedman, H.M.; Pryzdial, E.L. Herpes simplex virus type 1-encoded glycoprotein C enhances coagulation factor VIIa activity on the virus (2004), Thromb. Haemost., 92, 947-955.
Organisms: Homo sapiens
Natural substrates and products: factor X + H2O -> factor Xa
Substrates and products: benzyloxycarbonyl-D-arginyl-glycyl-arginine-p-nitroanilide + H2O -> benzyloxycarbonyl-D-arginyl-glycyl-arginine + p-nitroaniline
Activators (+): Herpes simplex virus 1 encoded glycoprotein C (gC, 1000fold activity-enhancing effect in the absence of tissue factor and in the presence of 5 mM Ca2+ and 0.1 mM synthetic small unilamellar vesicles composed of 75% phosphatidylcholine and 25% phosphatidylserine)
Inhibitors (-): anti-gC antibody (20% inhibition); anti-TF antibody (40% inhibition); combination of the gC- and TF-specific antibodies (65% inhibition)
Names used: factor VIIa

Larsen, K.S.; Östergaard, H.; Bjelke, J.R.; Olsen, O.H.; Rasmussen, H.B.; Christensen, L.; Kragelund, B.B.; Stennicke, H.R. Engineering the substrate and inhibitor specificities of human coagulation factor VIIa (2007), Biochem. J., 405, 429-438.
Organisms: Homo sapiens
Substrates and products: 4-methylumbelliferyl 4-guanidinobenzoate + H2O -> ?; benzyloxycarbonyl-D-Arg-Gly-Arg-4-nitroanilide + H2O -> ? (chromogenic S-2765); D-Ile-Pro-Arg-4-nitroanilide + H2O -> D-Ile-Pro-Arg + 4-nitroaniline (chromogenic substrate S-2288); Factor X + H2O -> Factor Xa + ? (FX cleavage site Asn-Leu-Thr-Ar-/-Ile-Val-Gly-Gly); substrate and cleavage site specificity with 7-amino-4-carbamoylmethylcoumarin-linked tetrapeptides, specificity profiling of the recombinant enzyme, overview; Trp-Ala-Thr-Arg-7-amido-4-carbamoylmethylcoumarin + H2O -> ?
Metals and ions: Ca2+
Inhibitors (-): antithrombin III (complete inhibition); Trp-Tyr-Thr-Arg-chloromethyl ketone
Ki: inhibition kinetics of wild-type and mutant enzymes, overview
KM: kinetics of wild-type and mutant enzymes with different substrates, overview
Specific activity: catalytic efficiencies of wild-type and mutant enzymes with different substrates, overview
Variants: T239A (site-directed mutagenesis, the mutant shows reduced activity compared to the wild-type enzyme); T239G (site-directed mutagenesis, the mutant shows reduced activity compared to the wild-type enzyme); T239I (site-directed mutagenesis, the mutant shows reduced activity compared to the wild-type enzyme); T239Y (site-directed mutagenesis, the mutant shows reduced activity compared to the wild-type enzyme)
pH optimum: 7.4 (assay at)
Temperature optimum: 22 °C (assay at room temperature)
Crystal structure: purified complex between Trp-Tyr-Thr-Arg-cmk-FVIIa and sTF1?209, hanging drop vapour diffusion method, 10 mg/ml protein in 10 mM Tris-HCl, pH 7.5, 100 mM NaCl and 2 mM CaCl2, with 0.1 M sodium citrate, 16.5–15.5% w/v PEG 4000 and 12% v/v propan-1-ol, pH 5.6, as the precipitating agent, X-ray diffraction structure determination and analysis, modeling
Names used: factor VIIa; FVIIa